Ligand: crofelemer
Type: natural product, approved drug

Targets:
CaCC [ANO1] (inhibitor, inhibition, non-selective; pIC50 5.2; human; PMID 19808995)
CFTR [CFTR] (inhibitor, inhibition, selective; pIC50 5.2; human; PMID 19808995)